Caption: Molecular mechanisms of the signaling pathways involved in PDE4B. PDE4B is involved in the PI3K/AKT/mTOR signaling pathway and the other is through specific hydrolysis of cAMP followed by activation of the PKA signaling pathway.
Paper: The regulatory role of PDE4B in the progression of inflammatory function study. Yue Su, et al. Front Pharmacol. 2022;13:982130. PMC9582262, F2
Pathway figure: Regulatory role of PDE4B in the progression of inflammatory function study
